Increase, Apoptosis leads to Increase, Mortality
Key event relationship 1751, AOP-Wiki
Upstream event: Increase, Apoptosis
Downstream event: Increase, Mortality

Part of:
- Excessive reactive oxygen species production leading to mortality (4) (AOP 330)